In silico and in vitro studies on the anti-cancer activity of andrographolide targeting survivin in human breast cancer stem cells
In silico and in vitro studies on the anti-cancer activity of andrographolide targeting survivin in human breast cancer stem cells. Septelia Inawati Wanandi, et al. PLoS One. 2020;15(11):e0240020. PMC7676700, Fig 7

Andrographolide interacts with survivin, phosphorylated survivin, caspase-9, and caspase-3. Andrographolide treatment could inhibit the phosphorylation of survivin and the binding of survivin and p-survivin to caspase-9 and caspase-3, as shown by the dashed red line. As a consequence, intrinsic apoptosis could be induced through activation of caspase-9 and caspase-3, as shown by the continuous red line in the pathway.

Candidate Homo sapiens genes, from OCR of the figure and alias matching: CASP1, CASP2, CASP8, CASP9, CASP14, CASP12, CASP3, CASP4, CASP5, CASP6, CASP7, CASP10
